EC 4.2.1.1: carbonic anhydrase (BRENDA) (part 28 of 30)
Reaction: H2CO3 = CO2 + H2O

Di Fiore, A.; Alterio, V.; Monti, S.M.; De Simone, G.; D'Ambrosio, K. Thermostable carbonic anhydrases in biotechnological applications (2015), Int. J. Mol. Sci., 16, 15456-15480 .
Organisms: Bos taurus, Caminibacter mediatlanticus, Caminibacter mediatlanticus TB-2, Citrobacter freundii, Desulfovibrio vulgaris, Desulfovibrio vulgaris Hildenborough / ATCC 29579 / DSM 644 / NCIMB 8303, Homo sapiens, Methanosarcina thermophila, Sulfurihydrogenibium azorense, Methanothermobacter thermautotrophicus, Methanothermobacter thermautotrophicus ATCC BAA-927 / DSM 2133 / JCM 14651 / NBRC 100331 / OCM 82 / Marburg, Persephonella marina, Persephonella marina DSM 14350 / EX-H1, Pyrococcus horikoshii, Serratia sp. ISTD04, Sulfurihydrogenibium sp. YO3AOP1, Thermovibrio ammonificans, Thermovibrio ammonificans DSM 15698 / JCM 12110 / HB-1
Crystal structure: crystal structure determination and analysis, PDB ID 4C3T [Thermovibrio ammonificans]; crystal structure determination and analysis, PDB ID 4X5S [Sulfurihydrogenibium azorense]; enzyme crystal structure determination and analysis, Cab dimer, PDB ID 1G5C [Methanothermobacter thermautotrophicus]; purified enzyme in complex with inhibitor acetazolamide, X-ray diffraction structure determination and analysis, PDB ID 4G7A [Sulfurihydrogenibium sp. YO3AOP1]; purified enzyme in complex with Zn2+ and Co2+, X-ray diffraction structure determination and analysis, PDB ID 1QRG [Methanosarcina thermophila]
Cloning: recombinant enzyme expression in Escherichia coli or in Methanosarcina acetivorans [Methanosarcina thermophila]
Purification: recombinant enzyme from Escherichia coli anaerobically or aerobically, recombinant enzyme from Methanosarcina acetivorans anaerobically [Methanosarcina thermophila]
Application: environmental protection (the enzyme is useful to capture CO2 from flue gas in bio-mimetic CO2 capture systems to reduce the concentration of CO2 in the atmosphere, method technology, overview) [Methanosarcina thermophila, Homo sapiens, Sulfurihydrogenibium azorense, Pyrococcus horikoshii, Sulfurihydrogenibium sp. YO3AOP1, Caminibacter mediatlanticus, Desulfovibrio vulgaris, Methanothermobacter thermautotrophicus, Serratia sp. ISTD04, Citrobacter freundii, Persephonella marina, Thermovibrio ammonificans, Bos taurus]
Names used: alpha-CA [Homo sapiens, Sulfurihydrogenibium azorense, Sulfurihydrogenibium sp. YO3AOP1, Persephonella marina, Thermovibrio ammonificans, Bos taurus]; beta-CA [Methanothermobacter thermautotrophicus]; Cab [Methanothermobacter thermautotrophicus]; carbonic anhydrase II [Homo sapiens, Bos taurus]; CmCA [Caminibacter mediatlanticus]; cynT [Desulfovibrio vulgaris, Citrobacter freundii]; DVU_1777 [Desulfovibrio vulgaris]; gamma-CA [Methanosarcina thermophila, Pyrococcus horikoshii]; HCA II [Homo sapiens, Bos taurus]; MtCam [Methanosarcina thermophila]; PERMA_1443 [Persephonella marina]; PhCamH [Pyrococcus horikoshii]; PMCA [Persephonella marina]; SazCA [Sulfurihydrogenibium azorense]; SspCA [Sulfurihydrogenibium sp. YO3AOP1]; TacA [Thermovibrio ammonificans]; Theam_1576 [Thermovibrio ammonificans]

Demirdag, R.; Comakli, V.; Kuzu, M.; Yerlikaya, E.; Sentuerk, M. Purification and characterization of carbonic anhydrase from Agri Balik Lake trout gill (Salmo trutta labrax) and effects of sulfonamides on enzyme activity (2015), J. Biochem. Mol. Toxicol., 29, 123-128 .
Organisms: Salmo labrax
Natural substrates and products: CO2 + H2O <=> H2CO3; H2CO3 <=> CO2 + H2O
Substrates and products: enzyme activity assay using the enzyme's esterase activity with 4-nitrophenyl acetate as substrate
Metals and ions: Zn2+ (required, metalloenzyme)
Inhibitors (-): 2-bromo-benzene sulfonamide; 2-bromobenzene-1-sulfonamide; 4-amino-6-chloro-1-3 benzenedisulfonamide; 4-amino-6-chlorobenzene-1,3-disulfonamide; 4-amino-N-(4,6-dimethylpyrimidin-2-yl)benzene-1-sulfonamide; 4-amino-N-(pyrimidin-2-yl)benzene-1-sulfonamide; 4-amino-N-carbamimidoylbenzene-1-sulfonamide; 4-chlorobenzene sulfonamide; 4-chlorobenzene-1-sulfonamide; 4-methylbenzene-1-sulfonamide; 6-chloro-1,1-dioxo-1,2,3,4-tetrahydro-1lambda6,2,4-benzothiadiazine-7-sulfonamide; acetazolamide; brinzolamide; diclofenamide; dorzolamide; mafenide; metazolamide; strongest inhibitors of enzyme CA are aromatic or heteroaromatic sulfonamides; p-toluenesulfonamide; Sulfadiazine; Sulfaguanidine; sulfamethazine
Ki: inhibition kinetics of CA isozymes, overview; 0.0075 mM for 4-methylbenzene-1-sulfonamide (pH 7.4, 25°C, inhibition of 4-nitrophenyl acetate hydrolysis activity); 0.0216 mM for 4-amino-N-(pyrimidin-2-yl)benzene-1-sulfonamide (pH 7.4, 25°C, inhibition of 4-nitrophenyl acetate hydrolysis activity); 0.0303 mM for 4-amino-N-(4,6-dimethylpyrimidin-2-yl)benzene-1-sulfonamide (pH 7.4, 25°C, inhibition of 4-nitrophenyl acetate hydrolysis activity); 0.0674 mM for 2-bromobenzene-1-sulfonamide (pH 7.4, 25°C, inhibition of 4-nitrophenyl acetate hydrolysis activity); 0.0683 mM for 6-chloro-1,1-dioxo-1,2,3,4-tetrahydro-1lambda6,2,4-benzothiadiazine-7-sulfonamide (pH 7.4, 25°C, inhibition of 4-nitrophenyl acetate hydrolysis activity); 0.0736 mM for 4-amino-6-chlorobenzene-1,3-disulfonamide (pH 7.4, 25°C, inhibition of 4-nitrophenyl acetate hydrolysis activity); 0.08275 mM for 4-chlorobenzene-1-sulfonamide (pH 7.4, 25°C, inhibition of 4-nitrophenyl acetate hydrolysis activity); 0.09125 mM for 4-amino-N-carbamimidoylbenzene-1-sulfonamide (pH 7.4, 25°C, inhibition of 4-nitrophenyl acetate hydrolysis activity); 0.10875 mM for brinzolamide (pH 7.4, 25°C)
KM: kinetics of 4-nitrophenyl acetate hydrolysis reaction
Specific activity: purified native enzyme, specific activity 4130.4 EU/mg of protein
Source tissue: gill
Subunits: x * 29900, SDS-PAGE
pH optimum: 8
Temperature optimum: 35 °C
Purification: native enzyme 303.9fold from gills by L-tyrosine-sulfanilamide affinity chromatography
Names used: fCA

Huyut, Z.; Beydemir, S.; Guelcin, I. Inhibition properties of some flavonoids on carbonic anhydrase I and II isoenzymes purified from human erythrocytes (2017), J. Biochem. Mol. Toxicol., 31, e21930 .
Organisms: Homo sapiens
Protein: CA1 (P00915), CA2 (P00918)
Natural substrates and products: H2CO3 <=> CO2 + H2O
Substrates and products: enzyme activity measurements determining CO2-hydratase activity or determining esterase activity with 4-nitrophenyl acetate as substrate; enzyme activity measurements determining CO2-hydratase activity or determining esterase activity with 4-nitrophenylacetate as substrate
Metals and ions: Zn2+ (required, metalloenzyme)
Inhibitors (-): 1-(4-methoxyphenyl)-2-methyl-3-nitro-1-H-indol-6-ol (ID-8; ID-8); callistephin; malvin; isozyme hCA II is inhibited by flavonoids, poor inhibition by pelargonin; isozyme hCA I is inhibited by flavonoids, poor inhibition by pelargonin; oenin; silychristin
IC50: 0.00035 mM for oenin (versus CO2 hydration activity, pH and temperature not specified in the publication); 0.0013 mM for silychristin (versus CO2 hydration activity, pH and temperature not specified in the publication); 0.0187 mM for oenin (versus CO2 hydration activity, pH and temperature not specified in the publication); 0.0433 mM for silychristin (versus CO2 hydration activity, pH and temperature not specified in the publication); 0.0462 mM for callistephin (versus CO2 hydration activity, pH and temperature not specified in the publication); 0.0533 mM for 1-(4-methoxyphenyl)-2-methyl-3-nitro-1-H-indol-6-ol (versus CO2 hydration activity, pH and temperature not specified in the publication); 0.1155 mM for malvin (versus CO2 hydration activity, pH and temperature not specified in the publication); 0.231 mM for malvin (versus CO2 hydration activity, pH and temperature not specified in the publication); 0.3465 mM for callistephin (versus CO2 hydration activity, pH and temperature not specified in the publication); 0.693 mM for 1-(4-methoxyphenyl)-2-methyl-3-nitro-1-H-indol-6-ol (versus CO2 hydration activity, pH and temperature not specified in the publication)
Source tissue: erythrocyte
pH optimum: 7.4 (esterase activity assay at with 4-nitrophenylacetate as substrate)
Temperature optimum: 22 °C (esterase activity assay at room temperature with 4-nitrophenyl acetate as substrate)
Purification: native isozyme hCA I from human blood erythrocytes by L-tyrosine-sulfanilamide affinity chromatography and elution with 1.0 M NaCl/25 mM Na2HPO4, pH 6.3; native isozyme hCA II from human blood erythrocytes by L-tyrosine-sulfanilamide affinity chromatography and elution with 0.1 M NaCH3COO/0.5 M NaClO4, pH 5.6
Names used: CA1; CA2; hCA I; HCA II

Kocyigit, U.M.; Dastan, S.D.; Taslimi, P.; Dastan, T.; Gulcin, I. Inhibitory effects of some drugs on carbonic anhydrase enzyme purified from Kangal Akkaraman sheep in Sivas, Turkey (2017), J. Biochem. Mol. Toxicol., 32, e22000 .
Organisms: Ovis aries, Ovis aries Kangal Akkaraman
Natural substrates and products: H2CO3 <=> CO2 + H2O [Ovis aries, Ovis aries Kangal Akkaraman]
Substrates and products: enzyme esterase activity assay using p-nitrophenylacetate as substrate [Ovis aries, Ovis aries Kangal Akkaraman]
Metals and ions: Zn2+ (metalloenzyme) [Ovis aries]
Inhibitors (-): (1R,2S,3S,4S)-4,6-diamino-2-([3-O-[(1S,2S,3S,4S,5S)-2-amino-5-(aminomethyl)-3,4-dihydroxycyclohexyl]-alpha-L-arabinofuranosyl]oxy)-3-hydroxycyclohexyl 2,6-diamino-2,6-dideoxy-beta-L-glucopyranoside (i.e. neosym) [Ovis aries]; (2S,5R,6R)-3,3-dimethyl-7-oxo-6-(2-phenylacetamido)-4-thia-1-azabicyclo[3.2.0]heptane-2-carboxylic acid (i.e. penokain G) [Ovis aries]; (7S)-7-[[(2Z)-2-(2-amino-1,3-thiazol-4-yl)-2-(methoxyimino)acetyl]amino]-3-[[(furan-2-carbonyl)sulfanyl]methyl]-8-oxo-5-thia-1-azabicyclo[4.2.0]oct-2-ene-2-carboxylic acid (i.e. ceftiofur) [Ovis aries]; Caffeine [Ovis aries]; dexamethasone [Ovis aries]; ivermectin [Ovis aries]; metamizole sodium [Ovis aries]; sulfamezathine [Ovis aries]; tavilin 50 [Ovis aries]; tetramisol [Ovis aries]
IC50: 0.00038 mM for dexamethasone (pH 7.4, 25°C, versus 4-nitrophenylacetate as substrate) [Ovis aries]; 0.00276 mM for ivermectin (pH 7.4, 25°C, versus 4-nitrophenylacetate as substrate) [Ovis aries]; 0.00533 mM for (7S)-7-[[(2Z)-2-(2-amino-1,3-thiazol-4-yl)-2-(methoxyimino)acetyl]amino]-3-[[(furan-2-carbonyl)sulfanyl]methyl]-8-oxo-5-thia-1-azabicyclo[4.2.0]oct-2-ene-2-carboxylic acid (pH 7.4, 25°C, versus 4-nitrophenylacetate as substrate) [Ovis aries]; 0.00824 mM for Caffeine (pH 7.4, 25°C, versus 4-nitrophenylacetate as substrate) [Ovis aries]; 0.0276 mM for tavilin 50 (pH 7.4, 25°C, versus 4-nitrophenylacetate as substrate) [Ovis aries]; 0.0366 mM for sulfamezathine (pH 7.4, 25°C, versus 4-nitrophenylacetate as substrate) [Ovis aries]; 0.1147 mM for tetramisol (pH 7.4, 25°C, versus 4-nitrophenylacetate as substrate) [Ovis aries]; 0.2083 mM for (1R,2S,3S,4S)-4,6-diamino-2-([3-O-[(1S,2S,3S,4S,5S)-2-amino-5-(aminomethyl)-3,4-dihydroxycyclohexyl]-alpha-L-arabinofuranosyl]oxy)-3-hydroxycyclohexyl 2,6-diamino-2,6-dideoxy-beta-L-glucopyranoside (pH 7.4, 25°C, versus 4-nitrophenylacetate as substrate) [Ovis aries]; 0.2135 mM for (2S,5R,6R)-3,3-dimethyl-7-oxo-6-(2-phenylacetamido)-4-thia-1-azabicyclo[3.2.0]heptane-2-carboxylic acid (pH 7.4, 25°C, versus 4-nitrophenylacetate as substrate) [Ovis aries]; 0.2855 mM for metamizole sodium (pH 7.4, 25°C, versus 4-nitrophenylacetate as substrate) [Ovis aries]
Specific activity: 11626 EU/mg, purified enzyme, pH 7.4, 25°C, p-nitrophenylacetate substrate [Ovis aries]
Source tissue: erythrocyte [Ovis aries]
Purification: native enzynme from erythrocytes, 243fold by L-tyrosine sulfanilamide affinity chromatography, to homogeneity [Ovis aries]

Kocyigit, U.M.; Taslimi, P.; Gulcin, I. Characterization and inhibition effects of some metal ions on carbonic anhydrase enzyme from Kangal Akkaraman sheep (2018), J. Biochem. Mol. Toxicol., 32, e22172 .
Organisms: Ovis aries, Ovis aries Kangal Akkaraman
Natural substrates and products: H2CO3 <=> CO2 + H2O [Ovis aries, Ovis aries Kangal Akkaraman]
Substrates and products: enzyme esterase activity assay using p-nitrophenyl acetate as substrate [Ovis aries, Ovis aries Kangal Akkaraman]
Metals and ions: Zn2+ (metalloenzyme) [Ovis aries]
Inhibitors (-): Ag+ (uncompetitive inhibition) [Ovis aries]; Co2+ (uncompetitive inhibition) [Ovis aries]; Cu2+ (uncompetitive inhibition) [Ovis aries]; Fe2+ (uncompetitive inhibition) [Ovis aries]; Hg2+ (uncompetitive inhibition) [Ovis aries]; Pb2+ (uncompetitive inhibition) [Ovis aries]
Ki: 0.12 mM for Pb2+ (pH 7.4, 25°C, purified enzyme) [Ovis aries]; 0.401 mM for Co2+ (pH 7.4, 25°C, purified enzyme) [Ovis aries]; 0.543 mM for Hg2+ (pH 7.4, 25°C, purified enzyme) [Ovis aries]; 0.571 mM for Cu2+ (pH 7.4, 25°C, purified enzyme) [Ovis aries]; 0.915 mM for Fe2+ (pH 7.4, 25°C, purified enzyme) [Ovis aries]; 1.36 mM for Ag+ (pH 7.4, 25°C, purified enzyme) [Ovis aries]
IC50: 0.11 mM for Pb2+ (pH 7.4, 25°C, purified enzyme) [Ovis aries]; 0.4 mM for Hg2+ (pH 7.4, 25°C, purified enzyme) [Ovis aries]; 0.42 mM for Co2+ (pH 7.4, 25°C, purified enzyme) [Ovis aries]; 0.63 mM for Cu2+ (pH 7.4, 25°C, purified enzyme) [Ovis aries]; 1.15 mM for Ag+ (pH 7.4, 25°C, purified enzyme) [Ovis aries]; 1.22 mM for Fe2+ (pH 7.4, 25°C, purified enzyme) [Ovis aries]
KM: Lineweaver-Burk kinetics [Ovis aries]
Specific activity: 6681.57 EU/mg, purified enzyme, pH 7.4, 25°C, p-nitrophenyl acetate substrate [Ovis aries]
Source tissue: erythrocyte [Ovis aries]
Subunits: x * 28890, SDS-PAGE [Ovis aries]
pH optimum: 7.5 [Ovis aries]
pH range: 5-10 (activity range, profile overview) [Ovis aries]
Temperature optimum: 30 °C [Ovis aries]
Temperature range: 60 °C (activity range, profile overview) [Ovis aries]
Purification: native enzynme from erythrocytes, 203fold by L-tyrosine sulfanilamide affinity chromatography [Ovis aries]

Juozapaitiene, V.; Bartkute, B.; Michailoviene, V.; Zaksauskas, A.; Baranauskiene, L.; Satkune, S.; Matulis, D. Purification, enzymatic activity and inhibitor discovery for recombinant human carbonic anhydrase XIV (2016), J. Biotechnol., 240, 31-42 .
Organisms: Homo sapiens
Protein: CA14 (Q9ULX7)
Natural substrates and products: CO2 + H2O <=> H2CO3; H2CO3 <=> CO2 + H2O
Substrates and products: reactivity of the purified CA XIV is determined by following the CO2 hydration using the stopped-flow technique
Metals and ions: Zn2+ (required, metalloenzyme)
Inhibitors (-): 2,3,5,6-tetrafluoro-4-(2-phenylethanesulfonyl)benzene-1-sulfonamide; 2,3,6-trifluoro-4-(2-hydroxyethanesulfonyl)-5-[[(1S)-1,2,3,4-tetrahydronaphthalen-1-yl]amino]benzene-1-sulfonamide; 3-(benzylamino)-2,5,6-trifluoro-4-(2-hydroxyethanesulfonyl)benzene-1-sulfonamide; 3-[[(1S)-2,3-dihydro-1H-inden-1-yl]amino]-2,5,6-trifluoro-4-(2-hydroxyethanesulfonyl)benzene-1-sulfonamide; 3-[[(1S)-2,3-dihydro-1H-inden-1-yl]amino]-2,5,6-trifluoro-4-(2-phenylethanesulfonyl)benzene-1-sulfonamide; 3-[[(3,4-dimethoxyphenyl)methyl]amino]-2,5,6-trifluoro-4-(2-hydroxyethanesulfonyl)benzene-1-sulfonamide; ethoxzolamide (strong binding, U-shaped pH-dependence of the Gibbs energy of binding, the affinity is greatest in the near neutral pH region and diminished towards both the acidic and alkaline regions); 3-[[(3,4-dimethoxyphenyl)methyl]amino]-2,5,6-trifluoro-4-(2-hydroxyethanesulfonyl)benzene-1-sulfonamide does not exhibit selectivity for CA XIV; trifluoromethanesulfonamide (U-shaped pH-dependence of the Gibbs energy of binding, the affinity is greatest in the near neutral pH region and diminished towards both the acidic and alkaline regions)
Ki: inhibition kinetics, dissociation constants of compounds 2,3,5,6-tetrafluoro-4-(2-phenylethanesulfonyl)benzene-1-sulfonamide, 3-[[(1S)-2,3-dihydro-1H-inden-1-yl]amino]-2,5,6-trifluoro-4-(2-phenylethanesulfonyl)benzene-1-sulfonamide, 3-(benzylamino)-2,5,6-trifluoro-4-(2-hydroxyethanesulfonyl)benzene-1-sulfonamide, 3-[[(1S)-2,3-dihydro-1H-inden-1-yl]amino]-2,5,6-trifluoro-4-(2-hydroxyethanesulfonyl)benzene-1-sulfonamide and 2,3,6-trifluoro-4-(2-hydroxyethanesulfonyl)-5-[[(1S)-1,2,3,4-tetrahydronaphthalen-1-yl]amino]benzene-1-sulfonamide binding to human recombinant CA XIV at 37°C, sodium phosphate buffer, pH 7.0
KM: 7.9 mM for CO2 (pH 7.5, 25°C, recombinant enzyme)
Localisation: membrane (CA XIV is a membrane-associated glycoprotein)
Source tissue: central nervous system; colon; eye; glial cell; heart; kidney; liver; CA XIV is highly expressed in all parts of the central nervous system and to a lesser extent in adult liver, heart, small intestine, colon, kidney, urinary bladder and skeletal muscle; Mueller cell; retinal pigment epithelium; skeletal muscle; small intestine; urinary bladder
Post-translational modification: glycoprotein (CA XIV is a membrane-associated glycoprotein)
Subunits: x * 37670, recombinant His-tagged enzyme, SDS-PAGE, x * 31998, sequence calculation; CA XIV is a membrane-associated glycoprotein composed of an extracellular catalytic domain, a single transmembrane helix, and a short intracellular polypeptide chain. The protein has two cysteine residues that form a disulfide bond for the stabilization of CA XIV structure and one N-glycosylation site
pH optimum: 7.5 (assay at)
Temperature optimum: 25 °C (assay at)
Cloning: gene CA14, recombinant expression in Escherichia coli: effect of different promoters, Escherichia coli strains (Rosetta 2(DE3), Rosetta-gami 2 (DE3), Origami B (DE3), and BL21 trxB (DE3)), and the length of recombinant CA XIV protein construct are analyzed for the production CA XIV in large scale by using affinity purification, method evaluation and optimization, overview. The most suitable Escherichia coli strain is Origami B (DE3)
Purification: recombinant His-tagged isozyme CA XIV from Escherichia coli strains to 96% purity by nickel affinity chromatography, dialysis, and 4-aminomethylbenzenesulfonamide affinity chromatography (elution by a linear gradient of 0.5 M sodium perchlorate using 0.1 M sodium acetate and 0-0.5 M sodium perchlorate, pH 5.6)
Application: drug development (the isozymes CA IVX is a possible drug target for the treatment of epilepsy, some retinopathies, and skin tumors)
Names used: CA XIV; carbonic anhydrase XIV; human carbonic anhydrase XIV

Del Prete, S.; Vullo, D.; De Luca, V.; Supuran, C.T.; Capasso, C. Biochemical characterization of the delta-carbonic anhydrase from the marine diatom Thalassiosira weissflogii, TweCA (2014), J. Enzyme Inhib. Med. Chem., 29, 906-911 .
Organisms: Conticribra weissflogii
Protein: ca1 (Q5U9J1)
Natural substrates and products: H2CO3 <=> CO2 + H2O
Substrates and products: CO2 + H2O <=> H2CO3; enzyme TweCA has no esterase activity with 4-nitrophenyl acetate as substrate, measurement of CO2 hydration reaction for determination of enzyme activity by stopped-flow pH-based assay with bromothymol blue as indicator
Metals and ions: Zn2+ (required, metalloenzyme)
kcat: 130000 s-1 for CO2 (measured with hydration of CO2 activity assay, pH 7.5-8.3, 0°C)
kcat/KM: 33000 mM-1 s-1 for CO2 (measured with hydration of CO2 activity assay, pH 7.5-8.3, 0°C)
Function: evolution (several genetically distinct classes of carbonic anhydrase (CAs) exist, e.g. alpha-, beta-, gamma-, delta- and zeta-, and all of them are metalloenzymes. delta-CAs are closer to the alpha-CAs than to the other classes of the enzymes, phylogenetic analysis); physiological function (carbonic anhydrases are key enzymes involved in the acquisition of inorganic carbon for photosynthesis in phytoplankton, as they catalyze efficiently the interconversion between carbon dioxide and bicarbonate)
pH optimum: 7.5-8.3 (assay at)
Temperature optimum: assay at
Thermal stability: 80 °C (purified recombinant His-tagged enzyme, pH 8.3, 40% activity remaining after 30 min, complete inactivation after 60 min)
Cloning: gene ca1, encoding delta-CA, sequence comparisons, phylogenetic analysis, recombinant His-tagged enzyme expression in Escherichia coli
Purification: recombinant His-tagged enzyme from Escherichia coli by nickel affinity chromatagraphy
Names used: delta carbonic anhydrase; delta-carbonic anhydrase; delta-class CA; TweCA

Del Prete, S.; Vullo, D.; De Luca, V.; AlOthman, Z.; Osman, S.M.; Supuran, C.T.; Capasso, C. Biochemical characterization of recombinant beta-carbonic anhydrase (PgiCAb) identified in the genome of the oral pathogenic bacterium Porphyromonas gingivalis (2015), J. Enzyme Inhib. Med. Chem., 30, 366-370 .
Organisms: Porphyromonas gingivalis, Porphyromonas gingivalis ATCC 33277
Protein: PGN_1533 (B2RL07) [Porphyromonas gingivalis, Porphyromonas gingivalis ATCC 33277]
Natural substrates and products: H2CO3 <=> CO2 + H2O [Porphyromonas gingivalis, Porphyromonas gingivalis ATCC 33277]
Substrates and products: CO2 + H2O <=> H2CO3 [Porphyromonas gingivalis, Porphyromonas gingivalis ATCC 33277]
Metals and ions: Zn2+ (required, metalloenzyme) [Porphyromonas gingivalis]
Inhibitors (-): acetazolamide (inhibits the CO2 hydrase activity of PgiCAb) [Porphyromonas gingivalis]
Ki: 0.000214 mM for acetazolamide (pH 8.3, 22°C, recombinant His-tagged enzyme) [Porphyromonas gingivalis]
kcat: 280000 s-1 for CO2 (pH 8.3, 22°C, recombinant His-tagged enzyme) [Porphyromonas gingivalis]
kcat/KM: 15000 mM-1 s-1 for CO2 (pH 8.3, 22°C, recombinant His-tagged enzyme) [Porphyromonas gingivalis]
pH optimum: 8.3 (assay at) [Porphyromonas gingivalis]
Temperature optimum: 22 °C (assay at room temperature) [Porphyromonas gingivalis]
Cloning: DNA and amino acid sequence determination and analysis of PgiCAb, sequence comparisons and phylogenetic tree, recombinant expression of His-tagged enzyme in Escherichia coli [Porphyromonas gingivalis]
Names used: beta-CA [Porphyromonas gingivalis]; beta-carbonic anhydrase [Porphyromonas gingivalis]; PgiCAb [Porphyromonas gingivalis]; PGJ_00014320 [Porphyromonas gingivalis]

Eminoglu, A.; Vullo, D.; Asik, A.; Colak, D.N.; Supuran, C.T.; Canakci, S.; Osman Belduez, A. Cloning, expression and biochemical characterization of a beta-carbonic anhydrase from the soil bacterium Enterobacter sp. B13 (2016), J. Enzyme Inhib. Med. Chem., 31, 1111-1118 .
Organisms: Enterobacter sp. B13
Protein: A0A0S1NK17
Natural substrates and products: H2CO3 <=> CO2 + H2O
Substrates and products: CO2 + H2O <=> H2CO3; stopped flow CO2 hydrase assay method
Metals and ions: Zn2+ (required, metalloenzyme, the catalytic residues Asp44 and Arg46 are involved in activation of the zinc-coordinated water molecule/hydroxide ion for catalysis)
Inhibitors (-): acetazolamide
Ki: 0.0000789 mM for acetazolamide (pH 8.3, 20°C, recombinant His-tagged enzyme)
KM: stopped flow CO2 hydrase assay method
kcat: 480000 s-1 for CO2 (pH 8.3, 20°C, recombinant His-tagged enzyme)
kcat/KM: 56000 mM-1 s-1 for CO2 (pH 8.3, 20°C, recombinant His-tagged enzyme)
Function: evolution (evolutionary relationship analysis, phylogenetic tree, the enzyme belongs to the beta class of carbonic anhydrases, subgroup of type II beta-CAs. The enzyme B13-CA has all the features of a catalytically effective beta-CA: (i) the putative Zn(II) ligands, Cys42, Asp44, His 98 and Cys101, (ii) the catalytic dyad involved in activation of the zinc-coordinated water molecule/hydroxide ion for catalysis, represented by the Asp44-Arg46 residues, which resembles in a way the activation of the water molecule in aspartic proteases)
Subunits: x * 24950, sequence calculation, x * 25000, recombinant His-tagged enzyme, SDS-PAGE
pH optimum: 8.3 (assay at)
Temperature optimum: 20 °C (assay at)
Cloning: gene can, sequence comparisons and phylogenetic analysis, recombinant overexpression of N-terminally His-tagged enzyme in Escherichia coli strain BL21(DE3)pLysS
Purification: recombinant His-tagged enzyme from Escherichia coli strain BL21(DE3)pLysS by cobalt affinity chromatography and dialysis
Names used: B13-CA; beta-carbonic anhydrase; CaN

Orhan, F.; Sentuerk, M.; Supuran, C.T. Interaction of anions with a newly characterized alpha carbonic anhydrase from Halomonas sp. (2016), J. Enzyme Inhib. Med. Chem., 31, 1119-1123 .
Organisms: Halomonas sp.
Natural substrates and products: H2CO3 <=> CO2 + H2O
Substrates and products: CO2 + H2O <=> H2CO3; esterase activity assay with 4-nitrophenyl acetate as substrate and measurement of CO2 hydration reaction for determination of enzyme activity
Metals and ions: the enzyme has an optimum ionic strength at 20 mM. Sulfate, sulfide, azide, nitrate, nitrite and iodide exhibit strong inhibitory activity in the micromolar range (Ki values of 5.5-15.5 mM). Cyanide, bromide, chloride, and carbonate are moderate inhibitors, whereas other anions show only weak activities; Zn2+ (required, metalloenzyme)
Inhibitors (-): Br-; Cl-; CO32-; I-; sulfate, sulfide, azide, nitrate, nitrite and iodide exhibit strong inhibitory activity in the micromolar range (Ki values of 5.5-15.5 mM). Cyanide, bromide, chloride, and carbonate are moderate inhibitors, whereas other anions show only weak activities. The anions inhibit enzyme HmCA in a similar manner to other alpha-CAs from mammals, but the susceptibility to various anions differs significantly between the Halomonas sp. and other organism CAs, overview; N3-; NO2-; NO3-; SCN-; SO32-; SO42-
Ki: 0.0055 mM for SO42- (pH 7.5, 20°C, inhibition of CO2 hydration reaction); 0.008 mM for SO32- (pH 7.5, 20°C, inhibition of CO2 hydration reaction); 0.0085 mM for I- (pH 7.5, 20°C, inhibition of CO2 hydration reaction); 0.01 mM for N3- (pH 7.5, 20°C, inhibition of CO2 hydration reaction); 0.01 mM for NO3- (pH 7.5, 20°C, inhibition of CO2 hydration reaction); 0.0155 mM for NO2- (pH 7.5, 20°C, inhibition of CO2 hydration reaction); 0.0275 mM for Br- (pH 7.5, 20°C, inhibition of CO2 hydration reaction); 0.0285 mM for SCN- (pH 7.5, 20°C, inhibition of CO2 hydration reaction); 0.039 mM for Cl- (pH 7.5, 20°C, inhibition of CO2 hydration reaction); 0.121 mM for CO32- (pH 7.5, 20°C, inhibition of CO2 hydration reaction)
Specific activity: 600 EU/mg protein, purified native enzyme, pH 7.5, 20°C
pH optimum: 7.5
Temperature optimum: 20 °C
Purification: native enzyme 91fold by L-tyrosine-sulfanilamide affinity chromatography, elution with 1 M NaCl/25 mM Na2HPO4, pH 6.3
Names used: alpha carbonic anhydrase; alpha-CA; alpha-class carbonic anhydrase

Durdagi, S.; Korkmaz, N.; Isik, S.; Vullo, D.; Astley, D.; Ekinci, D.; Salmas, R.E.; Senturk, M.; Supuran, C.T. Kinetic and docking studies of cytosolic/tumor-associated carbonic anhydrase isozymes I, II and IX with some hydroxylic compounds (2016), J. Enzyme Inhib. Med. Chem., 31, 1214-1220 .
Organisms: Homo sapiens
Protein: CA1 (P00915), CA2 (P00918), CA9 (Q16790)
Natural substrates and products: H2CO3 <=> CO2 + H2O
Metals and ions: Zn2+ (required, metalloenzyme)
Inhibitors (-): (2E)-2-[(4-hydroxy-3-methylphenyl)methylidene]-N-(5-sulfanylidene-4,5-dihydro-1,3,4-thiadiazol-2-yl)hydrazine-1-carboxamide; (2E)-2-[(4-hydroxyphenyl)methylidene]-N-(5-sulfanylidene-4,5-dihydro-1,3,4-thiadiazol-2-yl)hydrazine-1-carboxamide; 2-coumaric acid; acetazolamide (i.e. 5-acetamido-1,3,4-thiadiazole-2-sulfonamide; i.e. 5-acetamido-1,3,4-thiadiazole-2-sulfonamide; i.e. 5-acetamido-1,3,4-thiadiazole-2-sulfonamide); catechol; curcumin; dobutamin; dobutamine; inhibitor synthesis and isozyme in silico docking study using enzyme structure, PDB ID 2FW4, modeling; inhibitor synthesis and isozyme in silico docking study using enzyme structure, PDB ID 3IAI, modeling. No inhibition by pyrogallol; inhibitor synthesis and isozyme in silico docking study using enzyme structure, PDB ID 5AML, modeling; N-(1-(2-hydroxyphenylamino)-3-methyl-1-oxobutan-2-ylcarbamothioyl)benzamide (i.e. NK-154, binding structure, overview; i.e. NK-154, binding structure, overview; i.e. NK-154, binding structure, overview); N-(1-(2-hydroxyphenylamino)-4-methyl-1-oxopentan-2-ylcarbamothioyl) benzamide (i.e. NK-168, binding structure, overview; i.e. NK-168, binding structure, overview; i.e. NK-168, binding structure, overview); phenol; propofol; pyrogallol; resorcinol; resveratrol; salicylic acid; thioxolone
Ki: 0.000012 mM for acetazolamide (pH 8.3, 22°C); 0.000025 mM for acetazolamide (pH 8.3, 22°C); 0.000068 mM for N-(1-(2-hydroxyphenylamino)-4-methyl-1-oxopentan-2-ylcarbamothioyl) benzamide (pH 8.3, 22°C); 0.000074 mM for N-(1-(2-hydroxyphenylamino)-3-methyl-1-oxobutan-2-ylcarbamothioyl)benzamide (pH 8.3, 22°C); 0.00025 mM for acetazolamide (pH 8.3, 22°C); 0.00038 mM for curcumin (pH 8.3, 22°C); 0.00048 mM for dobutamin (pH 8.3, 22°C); 0.000481 mM for N-(1-(2-hydroxyphenylamino)-3-methyl-1-oxobutan-2-ylcarbamothioyl)benzamide (above, pH 8.3, 22°C); 0.00049 mM for N-(1-(2-hydroxyphenylamino)-4-methyl-1-oxopentan-2-ylcarbamothioyl) benzamide (above, pH 8.3, 22°C); 0.00054 mM for pyrogallol (pH 8.3, 22°C); 0.00192 mM for dobutamin (pH 8.3, 22°C); 0.00241 mM for curcumin (pH 8.3, 22°C); 0.0031 mM for 2-coumaric acid (pH 8.3, 22°C); 0.00334 mM for (2E)-2-[(4-hydroxy-3-methylphenyl)methylidene]-N-(5-sulfanylidene-4,5-dihydro-1,3,4-thiadiazol-2-yl)hydrazine-1-carboxamide (pH 8.3, 22°C); 0.00383 mM for (2E)-2-[(4-hydroxyphenyl)methylidene]-N-(5-sulfanylidene-4,5-dihydro-1,3,4-thiadiazol-2-yl)hydrazine-1-carboxamide (pH 8.3, 22°C); 0.00405 mM for curcumin (pH 8.3, 22°C); 0.0055 mM for phenol (pH 8.3, 22°C); 0.0071 mM for salicylic acid (pH 8.3, 22°C); 0.00715 mM for (2E)-2-[(4-hydroxyphenyl)methylidene]-N-(5-sulfanylidene-4,5-dihydro-1,3,4-thiadiazol-2-yl)hydrazine-1-carboxamide (pH 8.3, 22°C); 0.00741 mM for pyrogallol (pH 8.3, 22°C); 0.0077 mM for resorcinol (pH 8.3, 22°C); 0.00787 mM for salicylic acid (pH 8.3, 22°C); 0.00803 mM for (2E)-2-[(4-hydroxyphenyl)methylidene]-N-(5-sulfanylidene-4,5-dihydro-1,3,4-thiadiazol-2-yl)hydrazine-1-carboxamide (pH 8.3, 22°C); 0.0088 mM for phenol (pH 8.3, 22°C); 0.0092 mM for 2-coumaric acid (pH 8.3, 22°C); 0.00982 mM for dobutamine (pH 8.3, 22°C); 0.0099 mM for catechol (pH 8.3, 22°C); 0.0099 mM for salicylic acid (pH 8.3, 22°C); 0.0102 mM for phenol (pH 8.3, 22°C); 0.021 mM for (2E)-2-[(4-hydroxy-3-methylphenyl)methylidene]-N-(5-sulfanylidene-4,5-dihydro-1,3,4-thiadiazol-2-yl)hydrazine-1-carboxamide (pH 8.3, 22°C); 0.0697 mM for resorcinol (pH 8.3, 22°C); 0.115 mM for catechol (pH 8.3, 22°C); 0.35 mM for (2E)-2-[(4-hydroxy-3-methylphenyl)methylidene]-N-(5-sulfanylidene-4,5-dihydro-1,3,4-thiadiazol-2-yl)hydrazine-1-carboxamide (pH 8.3, 22°C); 0.795 mM for resorcinol (pH 8.3, 22°C); 1 mM for 2-coumaric acid (above, pH 8.3, 22°C); 1 mM for N-(1-(2-hydroxyphenylamino)-3-methyl-1-oxobutan-2-ylcarbamothioyl)benzamide (above, pH 8.3, 22°C); 1 mM for N-(1-(2-hydroxyphenylamino)-4-methyl-1-oxopentan-2-ylcarbamothioyl) benzamide (above, pH 8.3, 22°C); 4.003 mM for catechol (pH 8.3, 22°C)
Source tissue: erythrocyte
Cloning: recombinant expression of GST-tagged isozyme hCA IX in Escherichia coli strain BL21 Codon Plus
Purification: native isozyme hCA I from erythrocytes isolated from human blood by cellulose-benzyl-sulfanilamide affinity chromatography, elution with 1 M NaCl/25 mM Na2HPO4, pH 6.3; native isozyme hCA II from erythrocytes isolated from human blood by cellulose-benzyl-sulfanilamide affinity chromatography, elution with 0.1 M CH3COONa/0.5 M NaClO4, pH 5.6; recombinant GST-tagged isozyme hCA IX from Escherichia coli strain BL21 Codon Plus by glutathione affinity chromatography and sulfonamide affinity chromatography
Names used: alpha-CA; CA1; CA2; CA9; carbonic anhydrase 1; carbonic anhydrase 2; carbonic anhydrase 9; hCA I; HCA II; hCA IX

Kuecuekbay, F.Z.; Bugday, N.; Kuecuekbay, H.; Tanc, M.; Supuran, C.T. Synthesis, characterization and carbonic anhydrase inhibitory activity of novel benzothiazole derivatives (2016), J. Enzyme Inhib. Med. Chem., 31, 1221-1225 .
Organisms: Homo sapiens
Protein: CA12 (O43570), CA1 (P00915), CA2 (P00918), CA4 (P22748)
Natural substrates and products: H2CO3 <=> CO2 + H2O
Metals and ions: Zn2+ (required, metalloenzyme)
Inhibitors (-): (S)-2-(2-ammoniopropanamido)-4-methylbenzo[d]thiazol-3-ium di-2,2,2-trifluoroacetate; (S)-benzyl (1-((4-(6-methylbenzo[d]thiazol-2-yl)phenyl)amino)-1-oxopropan-2-yl)carbamate; (S)-benzyl (1-((4-methylbenzo[d]thiazol-2-yl)amino)-1-oxopropan-2-yl)carbamate; (S)-tert-butyl (1-((4-(6-methylbenzo[d]thiazol-2-yl)phenyl)amino)-1-oxo-3-phenylpropan-2-yl)carbamate; (S)-tert-butyl (1-((4-methylbenzo[d]thiazol-2-yl)amino)-1-oxo-3-phenylpropan-2-yl)carbamate; (S)-tert-butyl (1-((4-methylbenzo[d]thiazol-2-yl)amino)-1-oxopropan-2-yl)carbamate; (S)-tert-butyl (1-((6-(methylsulfonyl)benzo[d]thiazol-2-yl)amino)-1-oxo-3-phenylpropan-2-yl)carbamate; acetazolamide; Benzyl (2-((4-(6-methylbenzo[d]thiazol-2-yl)phenyl)amino)-2-oxoethyl)carbamate; benzyl (2-((4-methylbenzo[d]thiazol-2-yl)amino)-2-oxoethyl)carbamate; benzyl (2-((6-(methylsulfonyl)benzo[d]thiazol-2-yl)amino)-2-oxoethyl)carbamate; benzothiazole derivative inhibitor synthesis, overview; benzothiazole derivative inhibitor synthesis, overview. No inhibition by benzyl (2-((6-(methylsulfonyl)benzo[d]thiazol-2-yl)amino)-2-oxoethyl)carbamate, tert-butyl (2-((6-(methylsulfonyl)benzo[d]thiazol-2-yl)amino)-2-oxoethyl)carbamate, (S)-tert-butyl (1-((6-(methylsulfonyl)benzo[d]thiazol-2-yl)amino)-1-oxo-3-phenylpropan-2-yl)carbamate, benzyl (2-((4-(6-methylbenzo[d]thiazol-2-yl)phenyl)amino)-2-oxoethyl)carbamate, tert-butyl (2-((4-(6-methylbenzo[d]thiazol-2-yl)phenyl)amino)-2-oxoethyl)carbamate, (S)-benzyl (1-((4-(6-methylbenzo[d]thiazol-2-yl)phenyl)amino)-1-oxopropan-2-yl)carbamate, (S)-tert-butyl (1-((4-(6-methylbenzo[d]thiazol-2-yl)phenyl)amino)-1-oxo-3-phenylpropan-2-yl)carbamate, benzyl (2-((4-methylbenzo[d]thiazol-2-yl)amino)-2-oxoethyl)carbamate, tert-butyl (2-((4-methylbenzo[d]thiazol-2-yl)amino)-2-oxoethyl)-carbamate, (S)-benzyl (1-((4-methylbenzo[d]thiazol-2-yl)amino)-1-oxopropan-2-yl)carbamate, (S)-tert-butyl (1-((4-methylbenzo[d]thiazol-2-yl)amino)-1-oxopropan-2-yl)carbamate, (S)-tert-butyl (1-((4-methylbenzo[d]thiazol-2-yl)amino)-1-oxo-3-phenylpropan-2-yl)carbamate, and (S)-2-(2-ammoniopropanamido)-4-methylbenzo[d]thiazol-3-ium di-2,2,2-trifluoroacetate; benzothiazole derivative inhibitor synthesis, overview. No inhibition by benzyl (2-((6-(methylsulfonyl)benzo[d]thiazol-2-yl)amino)-2-oxoethyl)carbamate, tert-butyl (2-((6-(methylsulfonyl)benzo[d]thiazol-2-yl)amino)-2-oxoethyl)carbamate, (S)-tert-butyl (1-((6-(methylsulfonyl)benzo[d]thiazol-2-yl)amino)-1-oxo-3-phenylpropan-2-yl)carbamate, (S)-tert-butyl (1-((4-(6-methylbenzo[d]thiazol-2-yl)phenyl)amino)-1-oxo-3-phenylpropan-2-yl)carbamate, benzyl (2-((4-methylbenzo[d]thiazol-2-yl)amino)-2-oxoethyl)carbamate, tert-butyl (2-((4-methylbenzo[d]thiazol-2-yl)amino)-2-oxoethyl)-carbamate, (S)-benzyl (1-((4-methylbenzo[d]thiazol-2-yl)amino)-1-oxopropan-2-yl)carbamate, (S)-tert-butyl (1-((4-methylbenzo[d]thiazol-2-yl)amino)-1-oxopropan-2-yl)carbamate, (S)-tert-butyl (1-((4-methylbenzo[d]thiazol-2-yl)amino)-1-oxo-3-phenylpropan-2-yl)carbamate, and (S)-2-(2-ammoniopropanamido)-4-methylbenzo[d]thiazol-3-ium di-2,2,2-trifluoroacetate; inhibitor synthesis, overview. No inhibition by benzyl (2-((6-(methylsulfonyl)benzo[d]thiazol-2-yl)amino)-2-oxoethyl)carbamate, (S)-tert-butyl (1-((6-(methylsulfonyl)benzo[d]thiazol-2-yl)amino)-1-oxo-3-phenylpropan-2-yl)carbamate, benzyl (2-((4-(6-methylbenzo[d]thiazol-2-yl)phenyl)amino)-2-oxoethyl)carbamate, tert-butyl (2-((4-(6-methylbenzo[d]thiazol-2-yl)phenyl)amino)-2-oxoethyl)carbamate, (S)-benzyl (1-((4-(6-methylbenzo[d]thiazol-2-yl)phenyl)amino)-1-oxopropan-2-yl)carbamate, (S)-tert-butyl (1-((4-(6-methylbenzo[d]thiazol-2-yl)phenyl)amino)-1-oxo-3-phenylpropan-2-yl)carbamate, benzyl (2-((4-methylbenzo[d]thiazol-2-yl)amino)-2-oxoethyl)carbamate, tert-butyl (2-((4-methylbenzo[d]thiazol-2-yl)amino)-2-oxoethyl)-carbamate, (S)-benzyl (1-((4-methylbenzo[d]thiazol-2-yl)amino)-1-oxopropan-2-yl)carbamate, (S)-tert-butyl (1-((4-methylbenzo[d]thiazol-2-yl)amino)-1-oxopropan-2-yl)carbamate, (S)-tert-butyl (1-((4-methylbenzo[d]thiazol-2-yl)amino)-1-oxo-3-phenylpropan-2-yl)carbamate, and (S)-2-(2-ammoniopropanamido)-4-methylbenzo[d]thiazol-3-ium di-2,2,2-trifluoroacetate
Inhibitors (-): tert-butyl (2-((4-(6-methylbenzo[d]thiazol-2-yl)phenyl)amino)-2-oxoethyl)carbamate; tert-butyl (2-((4-methylbenzo[d]thiazol-2-yl)amino)-2-oxoethyl)-carbamate; tert-butyl (2-((6-(methylsulfonyl)benzo[d]thiazol-2-yl)amino)-2-oxoethyl)carbamate
Ki: inhibition assay using the CO2 hydration activity measurement; 0.000006 mM for acetazolamide (pH 7.5, 22°C); 0.000012 mM for acetazolamide (pH 7.5, 22°C); 0.000074 mM for acetazolamide (pH 7.5, 22°C); 0.00025 mM for acetazolamide (pH 7.5, 22°C); 0.005 mM for (S)-benzyl (1-((4-(6-methylbenzo[d]thiazol-2-yl)phenyl)amino)-1-oxopropan-2-yl)carbamate (pH 7.5, 22°C); 0.0066 mM for tert-butyl (2-((4-(6-methylbenzo[d]thiazol-2-yl)phenyl)amino)-2-oxoethyl)carbamate (pH 7.5, 22°C); 0.0084 mM for tert-butyl (2-((6-(methylsulfonyl)benzo[d]thiazol-2-yl)amino)-2-oxoethyl)carbamate (pH 7.5, 22°C); 0.0102 mM for Benzyl (2-((4-(6-methylbenzo[d]thiazol-2-yl)phenyl)amino)-2-oxoethyl)carbamate (pH 7.5, 22°C); 0.0454 mM for (S)-tert-butyl (1-((6-(methylsulfonyl)benzo[d]thiazol-2-yl)amino)-1-oxo-3-phenylpropan-2-yl)carbamate (pH 7.5, 22°C); 0.0675 mM for benzyl (2-((6-(methylsulfonyl)benzo[d]thiazol-2-yl)amino)-2-oxoethyl)carbamate (pH 7.5, 22°C); 0.0711 mM for (S)-benzyl (1-((4-(6-methylbenzo[d]thiazol-2-yl)phenyl)amino)-1-oxopropan-2-yl)carbamate (pH 7.5, 22°C); 0.0726 mM for (S)-benzyl (1-((4-methylbenzo[d]thiazol-2-yl)amino)-1-oxopropan-2-yl)carbamate (pH 7.5, 22°C); 0.0782 mM for tert-butyl (2-((6-(methylsulfonyl)benzo[d]thiazol-2-yl)amino)-2-oxoethyl)carbamate (pH 7.5, 22°C); 0.0847 mM for (S)-tert-butyl (1-((4-(6-methylbenzo[d]thiazol-2-yl)phenyl)amino)-1-oxo-3-phenylpropan-2-yl)carbamate (pH 7.5, 22°C); 0.0859 mM for tert-butyl (2-((4-(6-methylbenzo[d]thiazol-2-yl)phenyl)amino)-2-oxoethyl)carbamate (pH 7.5, 22°C); 0.086 mM for (S)-tert-butyl (1-((4-methylbenzo[d]thiazol-2-yl)amino)-1-oxopropan-2-yl)carbamate (pH 7.5, 22°C); 0.0868 mM for benzyl (2-((4-methylbenzo[d]thiazol-2-yl)amino)-2-oxoethyl)carbamate (pH 7.5, 22°C); 0.0888 mM for tert-butyl (2-((4-methylbenzo[d]thiazol-2-yl)amino)-2-oxoethyl)-carbamate (pH 7.5, 22°C); 4.1 mM for (S)-2-(2-ammoniopropanamido)-4-methylbenzo[d]thiazol-3-ium di-2,2,2-trifluoroacetate (pH 7.5, 22°C); 4.1 mM for (S)-tert-butyl (1-((4-methylbenzo[d]thiazol-2-yl)amino)-1-oxo-3-phenylpropan-2-yl)carbamate (pH 7.5, 22°C); 4.1 mM for Benzyl (2-((4-(6-methylbenzo[d]thiazol-2-yl)phenyl)amino)-2-oxoethyl)carbamate (pH 7.5, 22°C)
Localisation: cytosol
pH optimum: 7.5 (assay at)
Temperature optimum: 22 °C (assay at room temperature)
Names used: hCA I; HCA II; hCA IV; hCA XII